Reaction: UDP-N-acetyl-D-glucosamine + (3R)-3-Hydroxytetradecanoyl-[acyl-carrier protein] <-> Holo-[acyl-carrier protein] + UDP-3-O-(3-hydroxytetradecanoyl)-N-acetylglucosamine (SABIO-RK)
Pathways: Lipopolysaccharide biosynthesis; Metabolic pathways
KEGG Reaction: R04567